A drug

Properties:
  Type: Peptide
  Sequence: Ser Tyr Ser Met Glu His Phe Arg Trp Gly Lys Pro Val Gly Lys Lys Arg Arg Pro Val Lys Val Tyr Pro Asn Gly Ala Glu Asp Glu Ser Ala Glu Ala Phe Pro Leu Glu Phe

Efficacy:
  Diagnostic (adrenocortical insufficiency), Melanocortin 2 receptor agonist

Diseases:
  Multiple sclerosis
  Psoriatic arthritis
  Rheumatoid arthritis
  Juvenile rheumatoid arthritis
  Ankylosing spondylitis
  Systemic lupus erythematosus
  Systemic dermatomyositis, polymyositis
  Erythema multiforme
  Stevens-Johnson syndrome
  Optic neuritis
  Nephrotic syndrome

Targets:
  MC2R

Pathways of the targets:
  Neuroactive ligand-receptor interaction (hsa04080)
  Aldosterone synthesis and secretion (hsa04925)
  Cortisol synthesis and secretion (hsa04927)

Class:
  Hormonal agent
  DG01629  Adrenocorticotropic hormone (this drug)

Name of this drug: Corticotropin (USP/INN)
KEGG drug D00146
Also called: ACTH (TN); Acthar (TN)

Classification:
  Anatomical Therapeutic Chemical (ATC) classification > H SYSTEMIC HORMONAL PREPARATIONS, EXCL. SEX HORMONES AND INSULINS > H01 PITUITARY AND HYPOTHALAMIC HORMONES AND ANALOGUES > H01A ANTERIOR PITUITARY LOBE HORMONES AND ANALOGUES > H01AA ACTH > H01AA01 Corticotropin
  USP drug classification > Hormonal Agents, Stimulant/Replacement/Modifying (Adrenal) > Corticotropin
  Drug groups > Hormonal agent > DG01629  Adrenocorticotropic hormone (ACTH) > DG00492  Corticotropin
  Target-based classification of drugs > G Protein-coupled receptors > Rhodopsin family > Melanocortin > MC2R

Comment:
  Glucocorticoid
  Adrenocorticotropic hormone (ACTH)
  Same as: C02017
  ATC code: H01AA01
  Chemical structure group: DG00492
  Product (DG00492): D00146<US>

Cross-references:
  CAS: 9002-60-2
  PubChem: 7847214
  NIKKAJI: J388.225J
